PFKP
Organism: Homo sapiens

Complexes listed under this subunit:
- 6-phosphofructokinase, P4 homotetramer: PFKP x4 [ComplexPortal, PDB; PMID 14755292, 11949936; PDB:4xyj, PDB:4rh3, PDB:4u1r, PDB:7tff, PDB:4xyk, PDB:4wl0, PDB:4xz2]